# SERPIND1 mutation
KEGG variant 3053v1, Homo sapiens
Type: Loss of function
Gene: SERPIND1  heparin cofactor 2 precursor

Variations:
* mutations; OmimVar: 142360

Networks:
* Coagulation cascade (nt06514)

Diseases:
* Inherited thrombophilia (H00223)

References:
* Patnaik MM and Moll S. Inherited antithrombin deficiency: a review. Haemophilia 14:1229-39 (2008) doi:10.1111/j.1365-2516.2008.01830.x
